Ortholog: myeloid leukemia cell differntiation protein MCL-1
KEGG ortholog K02539
Symbol: MCL1

Pathways
PI3K-Akt signaling pathway (map04151)
Apoptosis (map04210)
JAK-STAT signaling pathway (map04630)
MicroRNAs in cancer (map05206)

Genes in model organisms
Homo sapiens (human): MCL1
Mus musculus (house mouse): Mcl1
Rattus norvegicus (rat): Mcl1
Danio rerio (zebrafish): mcl1a

References
Bingle CD et al. Exon skipping in Mcl-1 results in a bcl-2 homology domain 3 only gene product that promotes cell death. J Biol Chem 275:22136-46 (2000) doi:10.1074/jbc.M909572199
Fujise K et al. Regulation of apoptosis and cell cycle progression by MCL1. Differential role of proliferating cell nuclear antigen. J Biol Chem 275:39458-65 (2000) doi:10.1074/jbc.M006626200
